sigA regulon
Mycobacterium tuberculosis H37Rv, Abasy Atlas

Regulator gene: RNA polymerase sigma factor SigA

Activated targets (5):
- sigA, RNA polymerase sigma factor SigA: strong evidence
- sigH, ECF RNA polymerase sigma factor SigH: strong evidence
- sigE, ECF RNA polymerase sigma factor SigE: strong evidence
- sigD, ECF RNA polymerase sigma factor SigD: strong evidence
- sigG, ECF RNA polymerase sigma factor SigG: strong evidence
